Operon: Glycine Cleavage System IV (SMP0002217, PW002285)

Organism: Escherichia coli
Category: Protein

Description
The glycine cleavage system is a polycistronic operon consisting of gcvT, gcvH, and gcvP. This operon irs regulated positively by CRP-cAMP DNA-binding transcriptional dual regulator binding to -145.5 or -313.15, Lrp (Lrp transcriptional dual regulator) binding to -161 or GcvA (GcvA DNA-binding transcriptional dual regulator) binding to -226 or -258 It regulates negatively through GcvA (GcvA DNA-binding transcriptional dual regulator) binding to -44, -66, -226 or -258, or PurR-Hypoxanthine DNA-binding transcriptional repressor binding to 7.5

Steps
1. RNA polymerase sigma 70 (rpoC, rpoB, rpoA, rpoD) => RNA polymerase sigma 70 (rpoC, rpoB, rpoA, rpoD) (the change is not specified)
2. RNA polymerase sigma 70 (rpoC, rpoB, rpoA, rpoD) => Promoter + RNA polymerase sigma 70 (rpoC, rpoB, rpoA, rpoD)
3. Glycine cleavage system transcriptional activator (gcvA) + Glycine => Glycine cleavage system transcriptional activator (gcvA)

Proteins
DNA-directed RNA polymerase subunit beta (rpoB, P0A8V2); DNA-directed RNA polymerase subunit beta' (rpoC, P0A8T7); RNA polymerase, sigma 70 (sigma D) factor (rpoD, P00579); DNA-directed RNA polymerase subunit alpha (rpoA, P0A7Z4); Glycine cleavage system transcriptional activator (gcvA, P0A9F6)

Metabolites
Glycine